EC 2.8.2.2: alcohol sulfotransferase (BRENDA) (part 5 of 6)
Expression in Rattus norvegicus: up-regulated (a 2 week's ethanol ingestion up-regulates phenol sulfotransferase SULT1A1 in male rat liver and intestine) [Maiti 2015]; up-regulated (after different doses of dopamine (0, 2, 10 and 100 mg/kg/day) are administrated to both male and female rats for 7 days, the activity, protein level and mRNA expression of the recombinant enzyme SULT2A1 increases significantly) [Shao 2015]
Localisation in Rattus norvegicus: cytosol [Sheng 2001, Falany 2006, Shao 2015]; nucleus [Falany 2006]
Source tissue in Rattus norvegicus: liver [Ryan 1976, Lyon 1980, Lyon 1981, Chen 1996, Strott 1996, Sheng 2001, Chen 2005, Maiti 2015, Shao 2015]; epidermis (epidermal keratinocyte) [Rearick 2001]; epithelium [Rearick 2001]; skin [Rearick 2001]; brain (isoform SULT2B1a) [Kohjitani 2005]; brain (SULT2B1a is only expressed in brain and testis) [Kohjitani 2005]; intestine (isoform SULT2B1b) [Kohjitani 2005]; intestine (main expression of SULT2B1b) [Kohjitani 2005]; kidney (isoform SULT2B1b) [Kohjitani 2005]; kidney (main expression of SULT2B1b) [Kohjitani 2005]; tissue distribution of isozymes SULT2B1a and SULT2B1b expression, overview [Kohjitani 2005]; skin (isoform SULT2B1b) [Kohjitani 2005]; skin (main expression of SULT2B1b) [Kohjitani 2005]; testis (isoform SULT2B1a) [Kohjitani 2005]; testis (SULT2B1a is only expressed in brain and testis) [Kohjitani 2005]; no expression of SULT2B1b in placental, prostate and breast tissues in rodents [Falany 2006]; intestine [Maiti 2015]
Subunits in Rattus norvegicus: hexamer (6 * 28000, SDS-PAGE) [Lyon 1980, Lyon 1981]; x * 42178, SULT2B1a, sequence calculation, x * 38319, SULT2B1b, sequence calculation [Kohjitani 2005]
Molecular weight in Rattus norvegicus: 28000 Da (6 * 28000, SDS-PAGE) [Lyon 1980, Lyon 1981]; 180000 Da (gel filtration) [Lyon 1980, Lyon 1981]; 180000 Da (sucrose density gradient centrifugation) [Lyon 1980]; 30200 Da (SDS-PAGE) [Chen 1996]; 40000 Da (SDS-PAGE) [Rearick 2001]; 50000 Da (gel filtration) [Rearick 2001]; 33600 Da (SDS-PAGE) [Sheng 2001]; 38319 Da (x * 42178, SULT2B1a, sequence calculation, x * 38319, SULT2B1b, sequence calculation) [Kohjitani 2005]; 42178 Da (x * 42178, SULT2B1a, sequence calculation, x * 38319, SULT2B1b, sequence calculation) [Kohjitani 2005]
pH optimum in Rattus norvegicus: 5 [Ryan 1976]; 5.5-6 (beta-estradiol and dehydroepiandrosterone as substrate) [Lyon 1980]; 7.5 (1-butanol as substrate) [Lyon 1980, Lyon 1981]; 6 (dehydroepiandrosterone as substrate) [Lyon 1981]; 7 [Chen 1996]; 8 (broad pH optimum centered on pH 8.0) [Rearick 2001]; 7.5 (assay at) [Kohjitani 2005]
pH range in Rattus norvegicus: 5-9 [Ryan 1976]
Temperature optimum in Rattus norvegicus: 37 °C (assay at) [Kohjitani 2005]
pI in Rattus norvegicus: 5 (preparative isoelectric focusing in sucrose gradients with ampholites in the range pH 3.0-8.0) [Lyon 1980]; 5 (isoelectric focusing, sucrose gradient in presence of 2.5% ampholines pH 5.0-7.0) [Lyon 1981]; 5.12 (sequence calculation, SULT2B1b) [Kohjitani 2005]; 5.93 (sequence calculation, SULT2B1a) [Kohjitani 2005]
pH stability in Rattus norvegicus: 5 (unstable at low pH) [Ryan 1976]; 6-9 (stable for 30 min at 37°C) [Ryan 1976]
Stability in Rattus norvegicus: partially purified enzyme loses 30% of upon freeze-thawing, activity can be stabilized by adenosine 3',5'-bisphosphate [Rearick 2001]
Storage in Rattus norvegicus: -20°C, activity towards dehydroepiandrosterone as acceptor substrate is stable for several months [Ryan 1976]; 4°C, activity declines by 60% after 4 weeks [Ryan 1976]; -80°C, stable for several months [Lyon 1981]; 4°C, loses 10% activity per week upon storage [Lyon 1981]; -20°C, partially purified enzyme in 50% glycerol or ethylene glycol loses 30% of activity overnight [Rearick 2001]; 4°C, partially purified enzyme loses 30% of activity overnight [Rearick 2001]
Cloning in Rattus norvegicus: STa cloned into pET-3c vector and expressed in Escherichia coli BL21 [Sheng 2001]; gene SULT2B1, isozymes SULT2B1a and SULT2B1b as a result of an alternative exon I, DNA and amino acid sequence determination and analysis, genetic structure, expression analysis, comparison of sequence and genetic structure, overview, overexpression of GST-tagged isozymes in Escherichia coli strain BL21(DE3) [Kohjitani 2005]; SULT2B1a and SULT2B1b, DNA and amino acid sequence determination and analysis, genetic structure [Falany 2006]
Purification in Rattus norvegicus: partially [Ryan 1976]; sulfotransferase 1 [Lyon 1980]; native and recombinant protein [Sheng 2001]; recombinant GST-tagged isozymes from Escherichia coli strain BL21(DE3) by glutathione affinity chromatography [Kohjitani 2005]
Application in Rattus norvegicus: medicine (model studies on the carcinogenesis of benzylic and allylic alcohols) [Sheng 2001]
Names used in Rattus norvegicus: hydroxysteroid sulfotransferase 1 [Lyon 1980]; STA [Chen 1996, Sheng 2001, Apak 2004]; alcohol sulfotransferase [Chen 2005]; AST [Chen 2005]; hydroxysteroid sulfotransferase Sta [Apak 2004]; steroid/sterol sulfotransferase [Kohjitani 2005]; SULT2B1 [Kohjitani 2005, Falany 2006]; SULT2B1a [Kohjitani 2005]; SULT2B1b [Kohjitani 2005]; the enzyme belongs to the SULT2 family [Falany 2006]; phenol sulfotransferase [Maiti 2015]; SULT1A1 [Maiti 2015]; dehydroepiandrosterone sulfotransferase [Shao 2015]; SULT2A1 [Shao 2015]

Protein in Mus musculus: mouse [Kakuta 1998, Strott 1996]; Sult2b1 (O35400) (mouse) [Takehara 2001]; studied in [Echchgadda 2004, Khor 2008]; Sult2b1 (O35400) (isozymes SULT2B1a and SULT2B1b) [Falany 2006]; C57BL/6 mice, seven SULT2A genes including SULT2A1 [Kocarek 2008]; Sult2b1 (O35400) [Wang 2016, Shi 2014, Wang 2017, Hong 2019, Bi 2018]
Natural substrates and products in Mus musculus: is a target for transcriptional induction by the vitamin D receptor [Echchgadda 2004]; 3'-phosphoadenylyl sulfate + dehydroepiandrosterone -> adenosine 3',5'-bisphosphate + dehydroepiandrosterone 3-sulfate [Falany 2006]; 3'-phosphoadenylyl sulfate + estradiol -> adenosine 3',5'-bisphosphate + estradiol 3-sulfate [Kocarek 2008]; hydroxysteroid sulfotransferase SULT2A enzymes play important roles in hepatic steroid and xenobiotic metabolism [Kocarek 2008]; 3'-phosphoadenylyl sulfate + estradiol -> adenosine 3',5'-bisphosphate + estradiol sulfate (estrogen sulfotransferase expression in adipose tissue is regulated by testosterone, overview) [Khor 2008]; 3'-phosphoadenylyl sulfate + cholesterol -> adenosine 3',5'-bisphosphate + cholesterol 3-sulfate [Wang 2017, Hong 2019, Bi 2018]; 3'-phosphoadenylyl sulfate + (S)-cholest-5-ene-3beta,24S-diol -> adenosine 3',5'-bisphosphate + (S)-cholest-5-ene-3beta,24S-diol 3-sulfate [Hong 2019]; 3'-phosphoadenylyl sulfate + 24(R/S),25-epoxycholesterol -> adenosine 3',5'-bisphosphate + ? [Hong 2019]; 3'-phosphoadenylyl sulfate + 4beta-hydroxycholesterol -> adenosine 3',5'-bisphosphate + 4beta-hydroxycholesterol 3-sulfate [Hong 2019]; 3'-phosphoadenylyl sulfate + 7-oxocholesterol -> adenosine 3',5'-bisphosphate + 7-oxocholesterol 3-sulfate [Hong 2019]; 3'-phosphoadenylyl sulfate + 7alpha-hydroxycholesterol -> adenosine 3',5'-bisphosphate + 7alpha-hydroxycholesterol 3-sulfate [Hong 2019]; 3'-phosphoadenylyl sulfate + 7beta-hydroxycholesterol -> adenosine 3',5'-bisphosphate + 7beta-hydroxycholesterol 3-sulfate [Hong 2019]; 3'-phosphoadenylyl sulfate + cholest-5-ene-3beta,25-diol -> adenosine 3',5'-bisphosphate + cholest-5-ene-3beta,25-diol 3-sulfate [Hong 2019]; 3'-phosphoadenylyl sulfate + cholest-5-ene-3beta,27-diol -> adenosine 3',5'-bisphosphate + cholest-5-ene-3beta,27-diol 3-sulfate [Hong 2019]
Substrates and products in Mus musculus: 3'-phosphoadenylylsulfate + 4-methylumbelliferone <=> adenosine 3',5'-bisphosphate + 4-methylumbelliferone sulfate [Takehara 2001]; 3'-phosphoadenylylsulfate + estriol <=> adenosine 3',5'-bisphosphate + estriol sulfate [Takehara 2001]; 3'-phosphoadenylylsulfate + estrone <=> adenosine 3',5'-bisphosphate + estrone sulfate [Takehara 2001]; 3'-phosphoadenylylsulfate + ethynylestradiol <=> adenosine 3',5'-bisphosphate + ethynylestradiol sulfate [Takehara 2001]; 3'-phosphoadenylylsulfate + methyl 4-hydroxybenzoate <=> adenosine 3',5'-bisphosphate + methyl 4-(sulfooxy)benzoate [Takehara 2001]; 3'-phosphoadenylylsulfate + p-nitrocatechol <=> adenosine 3',5'-bisphosphate + p-nitrocatechol sulfate [Takehara 2001]; 3'-phosphoadenylylsulfate + p-nitrophenol <=> adenosine 3',5'-bisphosphate + p-nitrophenyl sulfate [Takehara 2001]; exhibits sulfotransferase activity with phenolic hydroxy groups of steroids and artificial substrates, best acceptor substrate is estrogen [Takehara 2001]; 3'-phosphoadenylyl sulfate + estradiol -> adenosine 3',5'-bisphosphate + estradiol sulfate [Khor 2008]; 3'-phosphoadenylylsulfate + 22-hydroxycholesterol -> adenosine 3',5'-bisphosphate + 22-hydroxycholesterol sulfate [Wang 2016]; 3'-phosphoadenylylsulfate + 24,25-epoxycholesterol -> adenosine 3',5'-bisphosphate + 24,25-epoxycholesterol sulfate [Wang 2016]; 3'-phosphoadenylylsulfate + 25-hydroxycholesterol -> adenosine 3',5'-bisphosphate + 25-hydroxycholesterol sulfate [Wang 2016]; 3'-phosphoadenylylsulfate + cholesterol -> adenosine 3',5'-bisphosphate + cholesterol sulfate [Shi 2014]; hydroxysteroid sulfotransferase 2B1b (SULT2B1b) is highly selective for the sulfation of 3beta-hydroxysteroids such as cholesterol, oxysterols, DHEA, D5-adiol, 5alpha-androstane-3beta, 17beta-diol (anstane-diol), and pregnenolone [Wang 2017]; 3'-phosphoadenylyl sulfate + cholesterol -> adenosine 3',5'-bisphosphate + cholesterol 3-sulfate [Bi 2018]
Activators (+) in Mus musculus: liver X receptor antagonist TO-901317 induces estrogen sulfotransferase expression in female liver, but not in the adipose tissue [Khor 2008]
Specific activity in Mus musculus: 0.00002965 µmol/min/mg (substrate 4-methylumbelliferone) [Takehara 2001]; 0.0000596 µmol/min/mg (substrate p-nitrophenol) [Takehara 2001]; 0.000207 µmol/min/mg (substrate p-hydroxybenzoic acid methyl ester) [Takehara 2001]; 0.0002474 µmol/min/mg (substrate p-nitrocatechol) [Takehara 2001]; 0.0002614 µmol/min/mg (substrate estriol) [Takehara 2001]; 0.0004035 µmol/min/mg (substrate ethynylestradiol) [Takehara 2001]; 0.0004193 µmol/min/mg (substrate estradiol) [Takehara 2001]; 0.0004737 µmol/min/mg (substrate estrone) [Takehara 2001]
Function in Mus musculus: physiological function (upregulation of SULT2B1b promotes hepatic oval cell proliferation and aggravate liver injury via the suppression of oxysterol-induced LXR activation in chemically induced mouse liver injury) [Wang 2016]; metabolism (isoform SULT2B1b and its enzymatic by-product cholesterol sulfate are important metabolic regulators that control glucose metabolism. Mechanistically, cholesterol sulfate and SULT2B1b inhibit gluconeogenesis by suppressing the expression of acetyl coenzyme A synthetase, leading to decreased acetylation and nuclear exclusion of hepatocyte nuclear factor 4alpha.) [Shi 2014]; malfunction (upregulation of hydroxysteroid sulfotransferase 2B1b promotes hepatic oval cell (HOC) proliferation by modulating oxysterol-induced LXR activation in a mouse model of liver injury. HOCs derived from SULT2B1-/- mice show lower proliferative capability than those from wild-type mice. SULT2B1b overexpression promotes growth of the WB-F344 hepatic oval cell line, whereas SULT2B1b knockdown inhibits growth of these cells. The levels of 22-hydroxycholesterol, 25-hydroxycholesterol, and 24,25-epoxycholesterol(all physiological ligands of liver X receptors) are higher in the DDC-injured livers of SULT2B1-/- mice than in livers of wild-type mice. Knockdown of SULT2B1b expression inhibited proliferation of mouse and human hepatocellular carcinoma cells (Hepa1-6, Huh-7, SMMC-7721, and BEL-7402), whereas overexpression of SULT2B1b promoted such proliferation in vitro and in vivo) [Wang 2017]; physiological function (hydroxysteroid sulfotransferase 2B1b (SULT2B1b) sulfates cholesterol and oxysterols. Hepatic oval cells (HOCs), thought to be progenitor cells, can be triggered in chemically injured livers. Role of SULT2B1b in HOC proliferation after liver injury, overview. The IL-6/STAT3 signaling pathway is promoted by SULT2B1b. Liver X receptors (LXRs) activation inhibits HOC proliferation and the IL-6/STAT3 signaling pathway, and these effects can be reversed by SULT2B1b activity. SULT2B1b promotes IL-6/STAT3 signaling and HOC proliferation by suppressing oxysterol-induced LXR activation) [Wang 2017]; malfunction (gastric tumor incidence is higher in the SULT2B1-/- mice than in the wild-type mice. In gastric epithelial cells, adenovirus-mediated SULT2B1b overexpression reduces the levels of oxysterols, such as 24(R/S),25-epoxycholesterol (24(R/S),25-EC) and 27-hydroxycholesterol. This condition also increases PI3K/AKT signaling to promote gastric epithelial cell proliferation, epithelization, and epithelial development. SULT2B1 deletion or SULT2B1 knockdown suppresses PI3K/AKT signaling, epithelial cell epithelization, and wound healing and induced gastric epithelial cell malignant transition upon 3-MCA induction. SULT2B1 deletion inhibited PI3K/AKT signaling in response to growth factors, but SULT2B1 overexpression promotes this pathway) [Hong 2019]
Function in Mus musculus: metabolism (SULT2B1b overexpression reduces the levels of oxysterols, such as 24(R/S),25-epoxycholesterol (24(R/S),25-EC) and 27-hydroxycholesterol. This condition also increases PI3K/AKT signaling to promote gastric epithelial cell proliferation, epithelization, and epithelial development. The PI3K/AKT signaling pathway plays essential roles in normal cellular functions, such as protein synthesis, growth control, and nutrition/energy balance. PI3K/AKT activation by growth factors can stimulate protein synthesis and cell growth) [Hong 2019]; physiological function (hydroxysteroid sulfotransferase 2B1 (SULT2B1) affects gastric epithelial function and carcinogenesis induced by a carcinogenic agent. The abundant SULT2B1 expression in normal gastric epithelium might maintain epithelial function via the PI3K/AKT signaling pathway and suppress gastric carcinogenesis induced by a carcinogenic agent. Enzyme SULT2B1 is involved in epithelial development) [Hong 2019]; malfunction downregulation or ablation of Sult2B1b enhances the gluconeogenic activity of HNF4alpha, which may cause increased acetylation of HNF4alpha as a result of decreased expression of the HNF4alpha deacetylase sirtuin 1 (Sirt1). Sult2B1b-/- mice exhibit elevated fasting blood glucose levels. Thiocholesterol is a hydrolysis-resistant derivative of cholesterol, which shows superior activity to that of the native cholesterol in inhibiting gluconeogenesis and improving insulin sensitivity in high-fat-diet-induced diabetic mice [Bi 2018]; metabolism regulation of cholesterol sulfotransferase SULT2B1b by hepatocyte nuclear factor 4alpha constitutes a negative feedback control of hepatic gluconeogenesis. The SULT2B1b gene is a transcriptional target of HNF4alpha. Recruitment of HNF4alpha to the mouse Sult2B1b gene promoter is confirmed by chromatin immunoprecipitation assay on mouse primary hepatocytes [Bi 2018]; physiological function sulfotransferases (SULTs) catalyze the transfer of a sulfate group from 3'-phosphoadenosine 5'-phosphosulfate (PAPS) to an acceptor molecule. Sulfation plays an essential role in regulating the chemical and functional homeostasis of endogenous and exogenous molecules. The cholesterol sulfotransferase SULT2B1b preferentially catalyzes the sulfoconjugation of cholesterol to synthesize cholesterol sulfate. SULT2B1b inhibits hepatic gluconeogenesis by antagonizing the gluconeogenic activity of hepatocyte nuclear factor 4alpha (HNF4alpha). Regulation of cholesterol sulfotransferase SULT2B1b by hepatocyte nuclear factor 4alpha constitutes a negative feedback control of hepatic gluconeogenesis. SULT2B1b also plays a restrictive role in HNF4alpha-mediated fasting-responsive gluconeogenesis [Bi 2018]
Expression in Mus musculus: up-regulated (the expression of SULT2B1b is increased dramatically in a chemical-induced liver injury model, mainly in hepatic oval cells) [Wang 2016]; up-regulated (the expression of SULT2B1b in the liver is induced in obese mice and during the transition from the fasted to the fed state) [Shi 2014]; up-regulated (the expression of SULT2B1b is increased dramatically in a chemical-induced liver injury model (using a hepatotoxic diet containing 0.1% 3,5-diethoxycarbonyl-1,4-dihydrocollidine (DDC)), mainly in hepatic oval cells (HOCs)) [Wang 2017]; HNF4alpha positively regulates the expression of Sult2B1b in mouse primary hepatocytes and in mouse liver, expression of Sult2B1b is induced by HNF4alpha upon fasting (up-regulated) [Bi 2018]
Localisation in Mus musculus: cytosol [Falany 2006, Wang 2017, Bi 2018]; nucleus [Falany 2006]
Source tissue in Mus musculus: placenta [Strott 1996, Takehara 2001]; epididymis [Takehara 2001]; testis (testis-specific isoform) [Takehara 2001]; uterus [Takehara 2001]; brain (higher expression level of SULT2B1) [Falany 2006]; intestine (lower expression level of SULT2B1) [Falany 2006]; no expression of SULT2B1b in placental, prostate and breast tissues in rodents [Falany 2006]; spinal cord (higher expression level of SULT2B1) [Falany 2006]; liver (expression of three of the SULT2A isoforms is abundant in pre-pubertal male and female mouse liver but is essentially silenced in the livers of adult male mice, overview) [Kocarek 2008]; adipose tissue (male white epididymal fat pad, no expression in brown fat) [Khor 2008]; liver [Khor 2008, Shi 2014, Wang 2017, Bi 2018]; no estrogen sulfotransferase expression in brown adipose tissue, differential expression of estrogen sulfotransferase in fat and liver, overview [Khor 2008]; white adipose tissue (of male, but not of female mice. Testosterone-dependent, gender-specific expression of estrogen sulfotransferase in adipose tissue) [Khor 2008]; hepatic oval cell [Wang 2016, Wang 2017]; WB-F344 cell [Wang 2016]; Hepa1-6 cell [Shi 2014]; hepatocyte [Wang 2017, Bi 2018]; hepatoma cell (SULT2B1b mRNA levels in clinical hepatocarcinoma tumor samples are higher than in the non-tumorous tissue adjacent to the tumors) [Wang 2017]; gastric epithelium (abundant SULT2B1 expression in normal gastric epithelium) [Hong 2019]; primary cell [Hong 2019, Bi 2018]; stomach [Hong 2019]; stomach epithelium [Hong 2019]
Variants in Mus musculus: male estrogen sulfotransferase-knockout mice develop increased epididymal fat accumulation with enlarged adipocyte size, phenotype, overview [Khor 2008]; the male and female homozygous SULT2B1 knockout mice, SULT2B1 knockout mouse line, B6;129-Sult2b1tm1Rus/J, are used in which exons 4-8 of the SULT2B1 gene are removed abolishing the gene expression, but the mutant mice are viable and fertile. They lack cholesterol sulfate in the dermis but otherwise appear to have normal lipid metabolism. The mouse liver injury model is established utilizing the SULT2B1-/- mice and their wild-type littermates. To induce liver injury, male C57BL/6 mice (age, 6-8 weeks) are fed a diet containing 0.1% DDC or 0.025% alpha-naphthylisothiocyanate (ANIT) for 4 weeks, or intraperitoneally injected with carbon tetrachloride (0.4 ml/kg body weight) or thioacetamide (200 mg/kg) twice a week for 4 weeks. SULT2B1-deficient HOCs display decreased proliferative capability, and IL-6/STAT3 signaling is involved in the effect of SULT2B1b on HOC proliferation. Oxysterol-induced LXR activation is enhanced in SULT2B1-deficient liver [Wang 2017]; SULT2B1b overexpression promotes gastric epithelial cell proliferation via the PI3K/AKT signaling pathway [Hong 2019]
pH optimum in Mus musculus: 7.5 (assay at) [Khor 2008]; 7.4 (assay at) [Wang 2017]
pH range in Mus musculus: 6-10 [Takehara 2001]
Temperature optimum in Mus musculus: 37 °C (assay at) [Khor 2008, Wang 2017]
Cloning in Mus musculus: cloned and expressed in Escherichia coli [Kakuta 1998]; cDNA of placental EST cloned, COS-7 cells transfected with mpEST [Takehara 2001]; expression in HepG2 cells or CaCo-2 cells [Echchgadda 2004]; SULT2B1a and SULT2B1b, DNA and amino acid sequence determination and analysis, genetic structure [Falany 2006]; presence of seven SULT2A genes, including SULT2A1, within a cluster on chromosome 7, DNA and amino acid sequence determination and analysis, age- and sex-dependent expressions of the seven genes, overview [Kocarek 2008]; Sult2B1, real-time quantitative PCR enzyme expression analysis [Wang 2017]; gene Sult2b1, recombinant overexpression of Ad-CMV-SULT2B1b via adenovirus vector in human wild-type and SULT2B1b-knockout GES-1 cells, quantitative RT-PCR enzyme expression analysis [Hong 2019]
Names used in Mus musculus: dehydroepiandrosterone sulfotransferase [Echchgadda 2004]; SULT2A1 [Echchgadda 2004]; the enzyme belongs to the SULT2 family [Falany 2006]; SULT2B1 [Falany 2006, Wang 2017, Hong 2019]; hydroxysteroid sulfotransferase [Kocarek 2008]; Sult2a [Kocarek 2008]; estrogen sulfotransferase [Khor 2008]; hydroxysteroid sulfotransferase 2B1b [Wang 2016, Wang 2017]; SULT2B1b [Wang 2016, Shi 2014, Bi 2018]; cholesterol sulfotransferase [Shi 2014, Bi 2018]; hydroxysteroid sulfotransferase 2B1 [Hong 2019]; cf. EC 2.8.2.15 [Hong 2019]

Protein in Arabidopsis thaliana: SOT12 (P52839) [Chen 2015]
Substrates and products in Arabidopsis thaliana: 3'-phosphoadenylylsulfate + 1,10-phenanthroline -> adenosine 3',5'-bisphosphate + ? [Chen 2015]; 3'-phosphoadenylylsulfate + 1-hydroxypyrene -> adenosine 3',5'-bisphosphate + 1-hydroxypyrene sulfate [Chen 2015]; 3'-phosphoadenylylsulfate + 1-naphthol -> adenosine 3',5'-bisphosphate + 1-naphthyl sulfate [Chen 2015]; 3'-phosphoadenylylsulfate + 1-pyrenemethanol -> adenosine 3',5'-bisphosphate + 1-pyrenemethylsulfate [Chen 2015]; 3'-phosphoadenylylsulfate + 2-aminofluorene -> adenosine 3',5'-bisphosphate + 2-aminofluorene sulfate [Chen 2015]; 3'-phosphoadenylylsulfate + 2-aminophenol -> adenosine 3',5'-bisphosphate + 2-aminophenyl sulfate [Chen 2015]; 3'-phosphoadenylylsulfate + 2-ethylphenol -> adenosine 3',5'-bisphosphate + 2-ethylphenyl sulfate [Chen 2015]; 3'-phosphoadenylylsulfate + 2-hydroxyestradiol -> adenosine 3',5'-bisphosphate + 2-hydroxyestradiol sulfate [Chen 2015]; 3'-phosphoadenylylsulfate + 2-naphthol -> adenosine 3',5'-bisphosphate + 2-naphthyl sulfate [Chen 2015]; 3'-phosphoadenylylsulfate + 2-nitrophenol -> adenosine 3',5'-bisphosphate + 2-nitrophenyl sulfate [Chen 2015]; 3'-phosphoadenylylsulfate + 3-aminophenol -> adenosine 3',5'-bisphosphate + 3-aminophenyl sulfate [Chen 2015]; 3'-phosphoadenylylsulfate + 3-ethylphenol -> adenosine 3',5'-bisphosphate + 3-ethylphenyl sulfate [Chen 2015]; 3'-phosphoadenylylsulfate + 3-nitrophenol -> adenosine 3',5'-bisphosphate + 3-nitrophenyl sulfate [Chen 2015]; 3'-phosphoadenylylsulfate + 4-aminophenol -> adenosine 3',5'-bisphosphate + 4-aminophenyl sulfate [Chen 2015]; 3'-phosphoadenylylsulfate + 4-ethylphenol -> adenosine 3',5'-bisphosphate + 4-ethylphenyl sulfate (best substrate) [Chen 2015]; 3'-phosphoadenylylsulfate + 4-nitrophenol -> adenosine 3',5'-bisphosphate + 4-nitrophenyl sulfate [Chen 2015]; 3'-phosphoadenylylsulfate + 5-sulfosalicylic acid -> adenosine 3',5'-bisphosphate + 5-sulfo-2-(sulfooxy)benzoic acid [Chen 2015]; 3'-phosphoadenylylsulfate + beta-estradiol -> adenosine 3',5'-bisphosphate + beta-estradiol 3-O-sulfate [Chen 2015]; 3'-phosphoadenylylsulfate + cycloheximide -> adenosine 3',5'-bisphosphate + cycloheximide sulfate [Chen 2015]; 3'-phosphoadenylylsulfate + hycanthone -> adenosine 3',5'-bisphosphate + hycanthone sulfate [Chen 2015]; 3'-phosphoadenylylsulfate + hydroquinone -> adenosine 3',5'-bisphosphate + hydroquinone sulfate [Chen 2015]; 3'-phosphoadenylylsulfate + m-cresol -> adenosine 3',5'-bisphosphate + m-cresol sulfate [Chen 2015]
Substrates and products in Arabidopsis thaliana: 3'-phosphoadenylylsulfate + o-cresol -> adenosine 3',5'-bisphosphate + o-cresol sulfate [Chen 2015]; 3'-phosphoadenylylsulfate + p-cresol -> adenosine 3',5'-bisphosphate + p-cresol sulfate [Chen 2015]; 3'-phosphoadenylylsulfate + sodium 4-amino-salicylate -> adenosine 3',5'-bisphosphate + sodium 4-amino-salicylate sulfate [Chen 2015]; no activity with pentachlorophenol [Chen 2015]; the enzyme displays relatively low activities to steroid compounds, and although the enzyme sulfonates a variety of phenolic compounds, it has selectivity towards side chains and their locations at the phenolic ring [Chen 2015]
KM in Arabidopsis thaliana: 0.01 mM for cycloheximide (at pH 7.5 and 30°C) [Chen 2015]; 0.035 mM for o-Cresol (at pH 7.5 and 30°C) [Chen 2015]; 0.135 mM for 4-Ethylphenol (at pH 7.5 and 30°C) [Chen 2015]; 0.152 mM for 3-Ethylphenol (at pH 7.5 and 30°C) [Chen 2015]; 0.18 mM for m-cresol (at pH 7.5 and 30°C) [Chen 2015]; 0.276 mM for 4-nitrophenol (at pH 7.5 and 30°C) [Chen 2015]; 0.312 mM for 2-Nitrophenol (at pH 7.5 and 30°C) [Chen 2015]; 0.475 mM for 3-Nitrophenol (at pH 7.5 and 30°C) [Chen 2015]; 0.494 mM for p-Cresol (at pH 7.5 and 30°C) [Chen 2015]; 1.16 mM for 2-Ethylphenol (at pH 7.5 and 30°C) [Chen 2015]
kcat in Arabidopsis thaliana: 0.000035 s-1 for o-Cresol (at pH 7.5 and 30°C) [Chen 2015]; 0.00004 s-1 for m-cresol (at pH 7.5 and 30°C) [Chen 2015]; 0.000053 s-1 for 3-Ethylphenol (at pH 7.5 and 30°C) [Chen 2015]; 0.000109 s-1 for 4-Ethylphenol (at pH 7.5 and 30°C) [Chen 2015]; 0.000112 s-1 for 2-Ethylphenol (at pH 7.5 and 30°C) [Chen 2015]; 0.000128 s-1 for p-Cresol (at pH 7.5 and 30°C) [Chen 2015]; 0.000389 s-1 for 3-Nitrophenol (at pH 7.5 and 30°C) [Chen 2015]; 0.000459 s-1 for 2-Nitrophenol (at pH 7.5 and 30°C) [Chen 2015]; 0.000545 s-1 for 4-nitrophenol (at pH 7.5 and 30°C) [Chen 2015]
kcat/KM in Arabidopsis thaliana: 0.000097 mM-1 s-1 for 2-Ethylphenol (at pH 7.5 and 30°C) [Chen 2015]; 0.000222 mM-1 s-1 for m-cresol (at pH 7.5 and 30°C) [Chen 2015]; 0.000259 mM-1 s-1 for p-Cresol (at pH 7.5 and 30°C) [Chen 2015]; 0.000347 mM-1 s-1 for 3-Ethylphenol (at pH 7.5 and 30°C) [Chen 2015]; 0.000812 mM-1 s-1 for 4-Ethylphenol (at pH 7.5 and 30°C) [Chen 2015]; 0.000819 mM-1 s-1 for 3-Nitrophenol (at pH 7.5 and 30°C) [Chen 2015]; 0.000849 mM-1 s-1 for o-Cresol (at pH 7.5 and 30°C) [Chen 2015]; 0.00147 mM-1 s-1 for 2-Nitrophenol (at pH 7.5 and 30°C) [Chen 2015]; 0.001975 mM-1 s-1 for 4-nitrophenol (at pH 7.5 and 30°C) [Chen 2015]
Function in Arabidopsis thaliana: physiological function (isoform SOT12 is required for detoxification of cycloheximide) [Chen 2015]
Localisation in Arabidopsis thaliana: cytosol [Chen 2015]
Source tissue in Arabidopsis thaliana: root [Chen 2015]; seedling [Chen 2015]; shoot [Chen 2015]
Cloning in Arabidopsis thaliana: expressed in Saccharomyces cerevisiae strain w303-1a [Chen 2015]
Names used in Arabidopsis thaliana: SOT12 [Chen 2015]

References:
[Kakuta 1998] Kakuta, Y.; Pedersen, L.C.; Chae, K.; Song, W.C.; Leblanc, D.; London, R.; Carter, C.W.; Negishi, M. Mouse steroid sulfotransferases. Substrate specificity and preliminary X-ray crystallographic analysis (1998), Biochem. Pharmacol., 55, 313-317.
[Ryan 1976] Ryan, R.A.; Carroll, J. Studies on a 3beta-hydroxysteroid sulphotransferase from rat liver (1976), Biochim. Biophys. Acta, 429, 391-401.
[Lyon 1980] Lyon, E.S.; Jakoby, W.B. The identity of alcohol sulfotransferases with hydroxysteroid sulfotransferases (1980), Arch. Biochem. Biophys., 202, 474-481.
[Lyon 1981] Lyon, E.S.; Marcus, C.J.; Wang, J.L.; Jakoby, W.B. Hydroxysteroid sulfotransferase (1981), Methods Enzymol., 77, 206-213.
[Chen 1996] Chen, G.; Banoglu, E.; Duffel, M.W. Influence of substrate structure on the catalytic efficiency of hydroxysteroid sulfotransferase STa in the sulfation of alcohols (1996), Chem. Res. Toxicol., 9, 67-74.
[Strott 1996] Strott, C.A. Steroid sulfotransferases (1996), Endocr. Rev., 17, 670-697.
[Rearick 2001] Rearick, J.I.; Calhoun, E.S. Purification and characterization of cholesterol sulfotransferase from rat skin (2001), Biochem. Cell Biol., 79, 499-506.
[Sheng 2001] Sheng, J.J.; Duffel, M.W. Bacterial expression, purification, and characterization of rat hydroxysteroid sulfotransferase STa (2001), Protein Expr. Purif., 21, 235-242.
[Takehara 2001] Takehara, K.; Kubushiro, K.; Iwamori, Y.; Tsukazaki, K.; Nozawa, S.; Iwamori, M. Expression of an isoform of testis-specific estrogen sulfotransferase in murine placenta during late gestational period (2001), Arch. Biochem. Biophys., 394, 201-208.
[Chen 2005] Chen, W.T.; Liu, M.C.; Yang, Y.S. Fluorometric assay for alcohol sulfotransferase (2005), Anal. Biochem., 339, 54-60.
[Apak 2004] Apak, T.I.; Duffel, M.W. Interactions of the stereoisomers of alpha-hydroxytamoxifen with human hydroxysteroid sulfotransferase SULT2A1 and rat hydroxysteroid sulfotransferase STa (2004), Drug Metab. Dispos., 32, 1501-1508.
[Kohjitani 2005] Kohjitani, A.; Fuda, H.; Hanyu, O.; Strott, C.A. Cloning, characterization and tissue expression of rat SULT2B1a and SULT2B1b steroid/sterol sulfotransferase isoforms: Divergence of the rat SULT2B1 gene structure from orthologous human and mouse genes (2005), Gene, 367, 66-73.
[Echchgadda 2004] Echchgadda, I.; Song, C.S.; Roy, A.K.; Chatterjee, B. Dehydroepiandrosterone sulfotransferase is a target for transcriptional induction by the vitamin D receptor (2004), Mol. Pharmacol., 65, 720-729.
[Falany 2006] Falany, C.N.; He, D.; Dumas, N.; Frost, A.R.; Falany, J.L. Human cytosolic sulfotransferase 2B1: isoform expression, tissue specificity and subcellular localization (2006), J. Steroid Biochem. Mol. Biol., 102, 214-221.
[Kocarek 2008] Kocarek, T.A.; Duanmu, Z.; Fang, H.L.; Runge-Morris, M. Age- and sex-dependent expression of multiple murine hepatic hydroxysteroid sulfotransferase (SULT2A) genes (2008), Biochem. Pharmacol., 76, 1036-1046.
[Khor 2008] Khor, V.K.; Tong, M.H.; Qian, Y.; Song, W.C. Gender-specific expression and mechanism of regulation of estrogen sulfotransferase in adipose tissues of the mouse (2008), Endocrinology, 149, 5440-5448.
[Maiti 2015] Maiti, S.; Chen, G. Ethanol up-regulates phenol sulfotransferase (SULT1A1) and hydroxysteroid sulfotransferase (SULT2A1) in rat liver and intestine (2015), Arch. Physiol. Biochem., 121, 68-74.
[Wang 2016] Wang, Z.; Yang, X.; Chen, L.; Zhi, X.; Lu, H.; Ning, Y.; Yeong, J.; Chen, S.; Yin, L.; Wang, X.; Li, X. Upregulation of hydroxysteroid sulfotransferase 2B1b promotes hepatic oval cell proliferation by modulating oxysterol-induced LXR activation in a mouse model of liver injury (2016), Arch. Toxicol., 91, 271-287.
[Shao 2015] Shao, X.; Li, J.; Wang, S.; Chen, G.; Xu, J.; Ji, X.; Li, L.; Lu, W.; Zhou, T. Exogenous dopamine induces dehydroepiandrosterone sulfotransferase (rSULT2A1) in rat liver and changes the pharmacokinetic profile of moxifloxacin in rats (2015), Drug Metab. Pharmacokinet., 30, 97-104.
[Shi 2014] Shi, X.; Cheng, Q.; Xu, L.; Yan, J.; Jiang, M.; He, J.; Xu, M.; Stefanovic-Racic, M.; Sipula, I.; ODoherty, R.M.; Ren, S.; Xie, W. Cholesterol sulfate and cholesterol sulfotransferase inhibit gluconeogenesis by targeting hepatocyte nuclear factor 4? (2014), Mol. Cell. Biol., 34, 485-497.
[Chen 2015] Chen, J.; Gao, L.; Baek, D.; Liu, C.; Ruan, Y.; Shi, H. Detoxification function of the Arabidopsis sulphotransferase AtSOT12 by sulphonation of xenobiotics (2015), Plant Cell Environ., 38, 1673-1682.
[Wang 2017] Wang, Z.; Yang, X.; Chen, L.; Zhi, X.; Lu, H.; Ning, Y.; Yeong, J.; Chen, S.; Yin, L.; Wang, X.; Li, X. Upregulation of hydroxysteroid sulfotransferase 2B1b promotes hepatic oval cell proliferation by modulating oxysterol-induced LXR activation in a mouse model of liver injury (2017), Arch. Toxicol., 91, 271-287 .
[Hong 2019] Hong, W.; Guo, F.; Yang, M.; Xu, D.; Zhuang, Z.; Niu, B.; Bai, Q.; Li, X. Hydroxysteroid sulfotransferase 2B1 affects gastric epithelial function and carcinogenesis induced by a carcinogenic agent (2019), Lipids Health Dis., 18, 203 .
[Bi 2018] Bi, Y.; Shi, X.; Zhu, J.; Guan, X.; Garbacz, W.G.; Huang, Y.; Gao, L.; Yan, J.; Xu, M.; Ren, S.; Ren, S.; Liu, Y.; Ma, X.; Li, S.; Xie, W. Regulation of cholesterol sulfotransferase SULT2B1b by hepatocyte nuclear factor 4alpha constitutes a negative feedback control of hepatic gluconeogenesis (2018), Mol. Cell. Biol., 38, e00654-17 .